MNXR190362: Phosphatidylinositol-3, 4, 5-Trisphosphate 3-Phosphatase

Reaction: Phosphatidylinositol-3,4,5-trisphosphate (Homo sapiens) + H2O = Phosphatidylinositol-3,5-bisphosphate (Homo sapiens) + phosphate
Mass and charge balanced.
Compounds:
- Phosphatidylinositol-3,4,5-trisphosphate (Homo sapiens) (MNXM1103822; biggM:pail345p_hs), C11H13O22P4*2, charge -7, SMILES [*]C(=O)OC[C@H](COP(=O)([O-])O[C@H]1[C@H](O)[C@@H](OP(=O)([O-])[O-])[C@H](OP(=O)([O-])[O-])[C@@H](OP(=O)([O-])[O-])[C@H]1O)OC([*])=O
- H2O (WATER; mnx:WATER), H2O, charge 0, SMILES [H]O[H]
- Phosphatidylinositol-3,5-bisphosphate (Homo sapiens) (MNXM1104211; biggM:pail35p_hs), C11H14O19P3*2, charge -5, SMILES [*]C(=O)OC[C@H](COP(=O)([O-])O[C@@H]1[C@H](O)[C@H](OP(=O)([O-])[O-])[C@@H](O)[C@H](OP(=O)([O-])[O-])[C@H]1O)OC([*])=O
- phosphate (MNXM9; chebi:43474), HO4P, charge -2, SMILES [H]OP(=O)([O-])[O-]

The same reaction in each source database:
- BiGG HMR_6558 (Phosphatidylinositol-3, 4, 5-Trisphosphate 3-Phosphatase): Phosphate + Phosphatidylinositol-3,5-bisphosphate (Homo sapiens) = H2O H2O + Phosphatidylinositol-3,4,5-trisphosphate (Homo sapiens)
- BiGG RE3268R_1 (Phosphatidylinositol-3,4,5-Trisphosphate 3-Phosphatase): Phosphate + Phosphatidylinositol-3,5-bisphosphate (Homo sapiens) = H2O H2O + Phosphatidylinositol-3,4,5-trisphosphate (Homo sapiens)
